Phosphatidylethanolamine biosynthesis in Brucella abortus (strain 2308)

Class: Phospholipid metabolism

Sub-pathway: phosphatidylethanolamine from CDP-diacylglycerol
Step 2 of 2: Phosphatidylserine decarboxylase proenzyme, gene psd (BAB1_0469), UniProt Q2YMI0, EC 4.1.1.65
  a 1,2-diacyl-sn-glycero-3-phospho-L-serine + H(+) = a 1,2-diacyl-sn-glycero-3-phosphoethanolamine + CO2 [RHEA:20828]
  Cofactors: pyruvate
  Location: Cell membrane; Peripheral membrane protein
  Function: Catalyzes the formation of phosphatidylethanolamine (PtdEtn) from phosphatidylserine (PtdSer).
  Evidence for the pathway: by sequence model
